Relations of Homo sapiens TMED6 in Comparative Toxicogenomics Database, through Pathway Commons
This database curates links between chemicals and genes. Its gene-to-gene pairs are inferred by rule, often only because both genes are linked to the same chemical, so the cited papers may not show a direct effect.

TMED6 is affected by 2,3,7,8-tetrachlorodibenzodioxine [PMID 26238291]; CGP 52608 [PMID 28238834]; Resveratrol [PMID 23557933]; aflatoxin B1 [PMID 27153756]; aristolochic acid A [PMID 33212167]; benzo[a]pyrene [PMID 20106945, 21632981, 22316170, 26238291]; cisplatin [PMID 27392435]; copper(II) sulfate [PMID 19549813]; cyclosporin A [PMID 20106945, 25562108, 27989131]; dicrotophos [PMID 28302478]; formaldehyde [PMID 23649840]; hydrogen peroxide [PMID 20044591]; lead(0) [PMID 19921347]; leflunomide [PMID 28988120]; quercetin [PMID 21632981]; sodium arsenite [PMID 29301061, 37682722]; urethane [PMID 28818685].
TMED6 is in a complex with RORA.